Adenosylcobalamin biosynthesis in Leptospira borgpetersenii serovar Hardjo-bovis (strain L550)

Class: Cofactor biosynthesis

Sub-pathway: cob(II)yrinate a,c-diamide from sirohydrochlorin (anaerobic route)
Step 6 of 10: Cobalt-precorrin-5B C(1)-methyltransferase, gene cbiD (LBL_4195), UniProt Q04WN5, EC 2.1.1.195
  Co-precorrin-5B + S-adenosyl-L-methionine = Co-precorrin-6A + S-adenosyl-L-homocysteine [RHEA:26285]
  Function: Catalyzes the methylation of C-1 in cobalt-precorrin-5B to form cobalt-precorrin-6A.
  Evidence for the pathway: by sequence model
